Ccnb1 (MGI:MGI:88302)
GO-CAM causal activity model. Organism: Mus musculus.

Annotated activities:
- Ccnb1 acts causally upstream of or within protein phosphorylation [PMID 12124778]
- Ccnb1 acts causally upstream of or within positive regulation of fibroblast proliferation [PMID 22053081]
- Ccnb1 acts causally upstream of or within in utero embryonic development [PMID 9539739]
- Ccnb1 acts causally upstream of or within positive regulation of cell cycle [PMID 22053081]
- Ccnb1 has protein binding; input Gadd45b [PMID 12124778]
- Ccnb1 has protein binding; input Ube2a [PMID 12525704]
- Ccnb1 has protein binding; input Rfpl4 [PMID 12525704]
- Ccnb1 has protein binding; input Gadd45a [PMID 12124778]
- Ccnb1 has protein binding; input Gadd45g [PMID 12124778]
Other statements:
- Ccnb1 (located in cytoplasm) [PMID 17325031]
- Ccnb1 (located in membrane) [PMID 9539739]
- Ccnb1 (located in nucleus (part of 4-8 cell stage embryo)) [PMID 19376971]
- Ccnb1 (located in nucleus) [PMID 16109376]